anthranilate O-methyltransferase
EC 2.1.1.277
Class: Transferases > Transferring one-carbon groups > Methyltransferases
Systematic name: S-adenosyl-L-methionine:anthranilate O-methyltransferase
Also called: AAMT

Reaction
- S-adenosyl-L-methionine + anthranilate = S-adenosyl-L-homocysteine + O-methyl anthranilate

Reactions in KEGG
- S-Adenosyl-L-methionine + Anthranilate <=> S-Adenosyl-L-homocysteine + O-Methyl anthranilate (R10451)

Substrates
- S-adenosyl-L-methionine; anthranilate

Products
- S-adenosyl-L-homocysteine; O-methyl anthranilate

Comment
- In the plant maize (Zea mays), the isoforms AAMT1 and AAMT2 are specific for anthranilate while AAMT3 also has the activity of EC 2.1.1.273, benzoate methyltransferase.

Orthologs
- anthranilate O-methyltransferase (AAMT, K21485)

History
- EC 2.1.1.277 created 2013

References
- Kollner TG et al. Herbivore-induced SABATH methyltransferases of maize that methylate anthranilic acid using s-adenosyl-L-methionine. Plant Physiol 153:1795-807 (2010) PMID:20519632
